# orf9b

Organism: SARSCoV2
Source: PhosphoSitePlus regulatory sites

Modified sites with a known effect (2):
- K4 ubiquitylation: ____MDPkISEMHPA | function: protein degradation; ubiquitination | note: reduces ORF9b-mediated IFN and NF-kB inhibition | PMID 35638730
- K40 ubiquitylation: DQNNVGPkVYPIILR | function: protein degradation; ubiquitination | note: reduces ORF9b-mediated IFN and NF-kB inhibition | PMID 35638730

UniProt: P0DTD2
